Ortholog: DNA phosphorothioation-dependent restriction protein DptH
KEGG ortholog K19175
Symbol: dptH

Functional classification:
- KEGG Orthology (KO) > Brite Hierarchies > Protein families: signaling and cellular processes > Prokaryotic defense system
- Prokaryotic defense system > DNA phosphothiolation system > DNA phosphorothioation-dependent restriction proteins

References:
- Cao B et al. Pathological phenotypes and in vivo DNA cleavage by unrestrained activity of a phosphorothioate-based restriction system in Salmonella. Mol Microbiol 93:776-85 (2014) doi:10.1111/mmi.12692
- Xu T et al. A novel host-specific restriction system associated with DNA backbone S-modification in Salmonella. Nucleic Acids Res 38:7133-41 (2010) doi:10.1093/nar/gkq610
